Organism: Mus musculus
Source: CORUM 5.0

Subunits:
- Tbx20
- Tle1

Complex: Tbx20-Tle1 repressor complex